Pathway: L-methionine biosynthesis via salvage pathway
Organism: Sodalis glossinidius (strain morsitans)

Class: Amino-acid biosynthesis

Sub-pathway: S-methyl-5-thio-alpha-D-ribose 1-phosphate from S-methyl-5'-thioadenosine (hydrolase route)
Step 1 of 2: 5'-methylthioadenosine/S-adenosylhomocysteine nucleosidase, gene mtnN (SG0503), UniProt Q2NVP7, EC 3.2.2.9
  S-adenosyl-L-homocysteine + H2O = S-(5-deoxy-D-ribos-5-yl)-L-homocysteine + adenine [RHEA:17805]
  S-methyl-5'-thioadenosine + H2O = 5-(methylsulfanyl)-D-ribose + adenine [RHEA:13617]
  5'-deoxyadenosine + H2O => 5-deoxy-D-ribose + adenine [RHEA:29859]
  Function: Catalyzes the irreversible cleavage of the glycosidic bond in both 5'-methylthioadenosine (MTA) and S-adenosylhomocysteine (SAH/AdoHcy) to adenine and the corresponding thioribose, 5'-methylthioribose and S-ribosylhomocysteine, respectively. Also cleaves 5'-deoxyadenosine, a toxic by-product of radical S-adenosylmethionine (SAM) enzymes, into 5-deoxyribose and adenine. Thus, is required for in vivo function of the radical SAM enzymes biotin synthase and lipoic acid synthase, that are inhibited by 5'-deoxyadenosine accumulation.
  Evidence for the pathway: by sequence model

Sub-pathway: L-methionine from S-methyl-5-thio-alpha-D-ribose 1-phosphate
Step 2 of 6: Methylthioribulose-1-phosphate dehydratase, gene mtnB (SG0272), UniProt Q2NWC8, EC 4.2.1.109
  5-(methylsulfanyl)-D-ribulose 1-phosphate = 5-methylsulfanyl-2,3-dioxopentyl phosphate + H2O [RHEA:15549]
  Cofactors: Zn(2+)
  Evidence for the pathway: by sequence model
Step 5 of 6: Acireductone dioxygenase, gene mtnD (SG0273), UniProt Q2NWC7, EC 1.13.11.54, 1.13.11.53
  1,2-dihydroxy-5-(methylsulfanyl)pent-1-en-3-one + O2 = 3-(methylsulfanyl)propanoate + CO + formate + 2 H(+) [RHEA:14161]
  1,2-dihydroxy-5-(methylsulfanyl)pent-1-en-3-one + O2 = 4-methylsulfanyl-2-oxobutanoate + formate + 2 H(+) [RHEA:24504]
  Cofactors: Fe(2+), Ni(2+)
  Evidence for the pathway: by sequence model
